Brain-Derived Neurotrophic Factor Signaling in the Pathophysiology of Alzheimer’s Disease: Beneficial Effects of Flavonoids for Neuroprotection
Brain-Derived Neurotrophic Factor Signaling in the Pathophysiology of Alzheimer’s Disease: Beneficial Effects of Flavonoids for Neuroprotection. Tadahiro Numakawa, et al. Int J Mol Sci. 2021 Jun;22(11):5719. PMC8199014, F1

Schematic illustration of the BDNF signaling. The BDNF is initially translated as a precursor (proBDNF). proBDNF preferably binds with the p75-sortilin receptor complex and activates the JNK/caspase3 pathways which cause neural apoptosis and synaptic depression. proBDNF is proteolytically processed to a mature form (mBDNF). Binding of TrkB with mBDNF leads to activation of ERK1/2 and PI3K/Akt pathways to maintain cell survival and synaptic plasticity. mBDNF/TrkB also regulates Ca2+ homeostasis and neurotransmission via the PLCγ/IP3pathway.

Automatic matches of the figure's words to Homo sapiens gene names (unchecked): CUX1, HCLS1, TCF3, TNFRSF1B, KHSRP, PSIP1, SIGLEC7, MAPK8, MAPK9, MAPK10, NTRK2, PIK3CA, PIK3CB, PIK3CD, PIK3CG, PIK3R3, PIK3R4, PIK3R5, PIK3R6, PIK3R1, PIK3R2, MAPK3, PLCG1, PLCG2, AKT1, AKT2, AKT3
